Acids
Drosophila melanogaster, Comparative Toxicogenomics Database, MeSH D000143

Interactions in context:
- DPP protein affects the secretion of Acids (PMID 17239848)
- WG protein affects the secretion of Acids (PMID 17239848)
